Pathway figure: Plasma Proteomic Profiling in Hereditary Breast Cancer Reveals a BRCA1-Specific Signature: Diagnostic and Functional Implications
Paper: Plasma Proteomic Profiling in Hereditary Breast Cancer Reveals a BRCA1-Specific Signature: Diagnostic and Functional Implications. Domenica Scumaci, et al. PLoS One. 2015;10(6):e0129762. PMC4465499, F3
Text mining of the figure suggests these Homo sapiens genes: FGA, APOE, HP, ADIPOQ, GSN, C2, TH, HLA-A, UBC, AEN

Caption: (A) List of networks generated from IPA and significantly modulated (log p-value) in cancer patients vs. controls. Top network (B) 1 and (C) 2.
